Caption: Cyclic modules for conversion of glucose and other carbon source. Cyclic modules for the pentose phosphate pathway (A), Non-Oxidative Glycolysis (NOG) (B), Pentose–Bifido–Glycolysis (PBG) cycle (C), Methanol Condensation cycle (MCC) (D), and the complete oxidization of glucose by the pentose phosphate pathway (E). Blue and red arrows indicate the oxidative pentose phosphate pathway and bifid shunt for acetyl phosphate formation, respectively. Yellow circle indicates the sequential reactions of transketolase/transaldolase in the non-oxidative pentose phosphate pathway. Glu, glucose; G6P, glucose 6-phosphate; F6P, fructose 6-phosphate; FBP, fructose 1,6-bisphosphate; GAP, glyceraldehyde 3-phosphate; DHAP, dihydroxyacetone phosphate; 6-PG, 6-phosphogluconate; Ru5P, ribulose-5-phosphate; R5P, ribose 5-phosphate; S7P, sedoheptulose 7-phosphate; E4P, erythrose 4-phosphate; Xu5P, xylulose 5-phosphate; Ac-P, acetyl phosphate; MeOH, methanol; FAD, formaldehyde.
Paper: Modules for in vitro metabolic engineering: Pathway assembly for bio-based production of value-added chemicals. Hironori Taniguchi, et al. Synth Syst Biotechnol. 2017 Jun;2(2):65-74. PMC5636945, Fig. 2
Pathway figure: Cyclic modules for conversion of glucose and other carbon source
